One subsystem of STM_v1_0, a genome-scale metabolic model of Salmonella enterica subsp. enterica serovar Typhimurium str. LT2: 1 reaction and 1 gene.

reaction | equation | compartment | EC | gene rule | PMID
Pseudouridylate synthase | 2 H+ + Alpha-D-Ribose 5-phosphate + Uracil => H2O + Pseudouridine 5 phosphate C9H11N2O9P | cytosol | - | rluD [STM2662] | -

Subsystem: Translation